# probable sensor/response regulator hybrid (PA4112)

Organism: Pseudomonas aeruginosa PAO1
Location: Cytoplasmic Membrane
General function: phosphorylation, regulation of transcription, DNA-templated, signal transduction, phosphorelay signal transduction system
Specific function: transferase activity, transferring phosphorus-containing groups, signal transducer activity, protein binding, phosphorelay sensor kinase activity

## Gene Ontology
Component: membrane
Function: transferase activity, transferring phosphorus-containing groups; signal transducer activity; protein binding; phosphorelay sensor kinase activity
Process: phosphorylation; regulation of transcription, DNA-templated; signal transduction; phosphorelay signal transduction system